EC 2.3.1.54: formate C-acetyltransferase (BRENDA) (part 3 of 3)

pH range:
- 6-8.5; Escherichia coli [Yang 2007]
- 6.5-8.3 (40% of activity maximum at pH 6.5, between pH 7.0-8.3 80% of maximum activity); Streptococcus mutans [Takahashi 1982]
- 6.5-8.5 (activity assay at, wild-type and mutant protein); Chlamydomonas reinhardtii [Hemschemeier 2008]

Temperature optimum:
- 22 °C (assay at room temperature); Acetivibrio thermocellus [Sparling 2006]
- 25 °C (assay at); Escherichia coli [Crain 2013]
- 30 °C (assay at); Escherichia coli [Yang 2007, Zhang 2015b]

Temperature range:
- 20-50 °C; Escherichia coli [Yang 2007]
- 22-35 °C (activity is about 78 times of that at 22°C); Streptococcus mutans [Takahashi 1982]

pH stability:
- 6 (activity decreases to less than 10% of the maximal activity); Streptococcus equinus [Asanuma 2000]

Thermal stability:
- 30 °C (activity declines with a half-time of 50 min); Escherichia coli [Knappe 1975]
- 30 °C (pH 7.5, half-lives of recombinant wild-type and mutant enzymes, overview); Escherichia coli [Yang 2007]
- 30 °C (stable in anaerobic buffers for days at 0°C, at 30°C for several hours); Escherichia coli [Knappe 1993]

Stability:
- PFL2 appears to be stabilized by several factors including an increased number of ion pairs, differences in buried charges, a truncated N terminus, anchoring of loops and N terminus via salt-bridges,changes in the oligomeric interface and perhaps also the higher oligomerization state of the protein; Archaeoglobus fulgidus [Lehtioe 2006]
- stable for 2 h at 35°C in untreated cell-free extracts under strictly anaerobic conditions. In dialyzed cell-free extracts, activity decreases gradually.; Streptococcus mutans [Takahashi-Abbe 2003]
- unstable even when stored anaerobically; Streptococcus mutans [Takahashi 1982]
- virtually stable at 0°C and pH 8.0 if kept in media which display a redoxpotential of 0.2 V or below; Escherichia coli [Knappe 1975]

Storage:
- -20°C, 10 mM MOPS-KOH, pH 7.0, 50 mM KCl, thiols, EDTA in 50% ethyleneglycol, proved stable for months; Escherichia coli [Conradt 1984]
- -20°C, stable for at least several months; Escherichia coli [Knappe 1975]
- 4°C, 50 mM potassium phosphate buffer, containing 1 mM dithiothreitol, storage of the purified enzyme in an anaerobic glove box for 2 weeks reduces activity by 50%; Streptococcus mutans [Takahashi 1982]

Oxidation stability:
- extreme sensitivity towards inactivation by oxygen, admittance of oxygen inactivates completely within a few seconds; Escherichia coli [Knappe 1974, Knappe 1975]
- immediately inactivated by exposure to the air; Streptococcus mutans [Takahashi 1982]
- obligate anaerobic enzyme, enzymatic conversion by a unique homolytic mechanism that involves a free radical harbored in the protein structure, protein based organic free radical is essential for catalysis, oxygen destruction of the protein radical; Escherichia coli [Ulissi-DeMario 1991, Wagner 1992, Zhang 2001]

Crystal structure:
- purified enzyme, sitting drop vapour diffusion method, mixing 0.001 ml of 20 mg/ml protein solution with 0.001 ml precipitant solution containing 16% w/v PEG 8000, 8% v/v isopropanol, 80 mM Hepes, pH 7.5, 160 mM ammonium sulfate and 1 mM DTT, plate-like crystals, X-ray diffraction structure determination and analysis at 2.9 A resolution; Archaeoglobus fulgidus [Lehtioe 2006]
- space group P4(1)2(1)2; Escherichia coli [Knappe 1993]
- space group P4(3)2(1)2 a = b = 159 A, c = 160 A; Escherichia coli [Becker 1999]
- space group P4(3)2(1)2, cell parameters a = b = 158.36 A, c = 159.30 A; Escherichia coli [Lehtioe 2002]
- structure of the pyruvate formate-lyase monomer in complex with pyruvate and CoA, structure of active site, small model computational studies of the pyruvate formate-lyase substrate transformation; Escherichia coli [Condic-Jurkic 2008]
- tetragonal crystals in complex with pyruvate, monoclinic cocrystals with CoA and either pyruvate or oxamate obtained by hanging drop method, space group C222_1, a = 54.90 A, b = 153.05 A, c = 205.95; Escherichia coli [Becker 2002]
- three-dimensional modeling of the corresponding protein and molecular dynamic simulations, predict an alkylsuccinate synthase activity. The four stereoisomers of (1-methyl-pentadecyl)succinate formed by addition of the sub-terminal carbon atom (C-2) of hexadecane to fumarate are able to exit the protein tunnel; Archaeoglobus fulgidus [Khelifi 2014]

Cloning:
- Escherichia coli SP 264 contains plasmid p29with pfl gene, identification of pfl gene product as a 80kDa polypeptide; Escherichia coli [Conradt 1984]
- expressed in Escherichia coli BL21(DE3), pET9a expression vector, transformation into pyruvate formate-lyase-deficient Escherichia coli strain BL21, capacity for formate excretion shown by in vitro tests; Chlamydomonas reinhardtii [Hemschemeier 2008]
- expressed in Escherichia coli DC10B cells; Staphylococcus aureus [Kim 2019]
- gene deletion is transduced via Bacteriophage P1; Escherichia coli str. K-12 substr. W3110 [Wang 2010]
- gene pfl from strain JM109, DNA and amino acid sequence determination and analysis, expression of His-tagged wild-type and mutant enzymes in strain BL21(DE3); Escherichia coli [Yang 2007]
- gene pfl, DNA and amino acid sequence determination and analysis, detailed phylogenetic analysis, overview; Chlamydomonas reinhardtii [Atteia 2006]
- gene pfl, DNA and amino acid sequence determination and analysis, sequence comparison; Acetivibrio thermocellus [Sparling 2006]
- gene pflB, coexpression of pyruvate formate lyase with the pyruvate formate lyase activating enzyme (gene pflA, UniProt ID P0A9N4) as well as with appropriate electron donors flavodoxin and ferredoxin (encoded by genes fldA and fdx, respectively), in a non-ethanol-producing Saccharomyces cerevisiae strain IMI076 lacking pyruvate decarboxylase and having a reduced glucose uptake rate due to a mutation in the transcriptional regulator Mth1, IMI076 (Pdc- MTH1-DELTAT ura3-52), plasmid maps, overview. Reduced flavodoxin is the preferred electron donor, but coexpression of either of the electron donors has a positive effect on growth under aerobic conditions. Subcloning in Escherichia coli strain DH5alpha. The PFL pathway can be functional at aerobic growth conditions in yeast when coexpressed with appropriate electron donors; Escherichia coli [Zhang 2015b]
- gene pflB, enzyme expression analysis; Enterococcus faecalis [Doi 2014]
- gene pflB, expression analysis; Shewanella oneidensis [Meshulam-Simon 2007]
- gene pflB, ligands CcpA, GlnR, and GntR interact with the putative promoters of pflA and pflB, CcpA and GlnR bind to promoters containing cre sites; Streptococcus pneumoniae [Al-Bayati 2017]
- gene pflB, overexpression of the enzyme from plasmid 29 in the soluble fraction of Escherichia coli strain MC4100; Escherichia coli [Doberenz 2014]
- gene pflB, the enzyme and its activating enzyme from Escherichia coli are expressed in a Saccharomyces cerevisiae strain IMI076 lacking pyruvate decarboxylase and having a reduced glucose uptake rate due to a mutation in the transcriptional regulator Mth1. Enzyme PFL is expressed with two different electron donors, reduced ferredoxin or reduced flavodoxin, respectively. The coexpression of either of these electron donors has a positive effect on growth under aerobic conditions, indicating increased activity of PFL.; Escherichia coli [Zhang 2015a]
- overexpression in Escherichia coli; Escherichia coli [Plaga 2000]
- overexpression of the His6-tagged enzyme as single enzyme or as AdhE-Pfl in strain BL21(DE3); Escherichia coli [Nnyepi 2007]
- overproducing of the enzyme in Escherichia coli 234M1 transformed with expression vector p153E1; Escherichia coli [Becker 2002]
- PCR-amplificatioin, mariner plasmid; Streptococcus pneumoniae D39 [Yesilkaya 2009]
- pfl gene cloned; Clostridium pasteurianum [Weidner 1996]
- pfl gene cloned and expressed in Escherichia coli HB101; Streptococcus equinus [Asanuma 2000]
- pfl gene expressed under control of different constitutive promoters, PFL-deficient strain CRM40 complemented; Lactococcus lactis [Melchiorsen 2002]
- recombinant PFL expressed in Escherichia coli BL21 (DE3); Escherichia coli [Zhang 2001, Lehtioe 2002]
- recombinant pfl in Escherichia coli RM220; Escherichia coli [Asanuma 2002]
- recombinant pfl in Escherichia coli RM221; Escherichia coli [Becker 1999]
- structural gene pfl cloned and sequenced, homologous expression and overproduction in Escherichia coli K12; Escherichia coli [R๖del 1988]

Purification:
- centrifugation, washing in 50 mM potassium phosphate buffer, pH 7.5, resuspension, French press disruption, centrifugation of crude extract and of resulting supernatant; Escherichia coli str. K-12 substr. W3110 [Wang 2010]
- gel filtration, Western Blot, heterologously expressed protein; Chlamydomonas reinhardtii [Hemschemeier 2008]
- native enzyme at pH 6.4, by anion exchange and hydrophobic interaction chromatography, and gel filtration, to homogeneity; Archaeoglobus fulgidus [Lehtioe 2006]
- native enzyme from strain BL21(DE3) by gel filtration and anion exchange chromatography, recombinant His6-tagged enzyme from strain BL21(DE3) by nickel affinity chromatography as single enzyme or as AdhE-Pfl; Escherichia coli [Nnyepi 2007]
- partially; Escherichia coli [Knappe 1975]
- quaternary methylamine AP5-ion exchange column chromatography and phenyl Sepharose column chromatography; Escherichia coli [Byer 2018]
- recombinant enzyme; Escherichia coli, Streptococcus equinus [Becker 1999, Asanuma 2002]
- recombinant His-tagged wild-type and mutant enzymes from strain BL21(DE3) by nickel affinity chromatography to homogeneity; Escherichia coli [Yang 2007]

Application:
- biotechnology (D-lactate production for the use in biopolymer production as biodegradable alternative for oil-derived plastics); Escherichia coli str. K-12 substr. MG1655 [Utrilla 2009]
- nutrition (plays a significant role in industrial milk fermentation); Lactococcus lactis [Melchiorsen 2002]

Names used:
- AF_1449; Archaeoglobus fulgidus [Khelifi 2014]
- PFL; Escherichia coli, Lactococcus lactis, Streptococcus equinus, Streptococcus thermophilus, Acetivibrio thermocellus, Chlamydomonas reinhardtii, Archaeoglobus fulgidus, Escherichia coli str. K-12 substr. W3110, Streptococcus pneumoniae D39, Thermoanaerobacterium saccharolyticum, Enterococcus faecalis, Streptococcus pneumoniae, Staphylococcus aureus [Kulzer 1998, Knappe 1975, Ulissi-DeMario 1991, Knappe 1993, Kaiser 1994, Broderick 1997, Becker 1999, Asanuma 2000, Wagner 2001, Zhang 2001, Asanuma 2002, Becker 2002, Lehtioe 2002, Melchiorsen 2002, Derzelle 2005, Nnyepi 2007, Yang 2007, Zhu 2007, Sparling 2006, Atteia 2006, Lehtioe 2006, Condic-Jurkic 2008, Wang 2010, Yesilkaya 2009, Crain 2013]
- PFL; further papers [Zhou 2015, Zhang 2015a, Doi 2014, Crain 2014, Al-Bayati 2017, Zelcbuch 2016, Kim 2019, Byer 2018]
- PFL I; Escherichia coli [Hanzevacki 2019b]
- PFL I (isoform); Escherichia coli [Hanzevacki 2019a]
- Pfl1; Chlamydomonas reinhardtii [Hemschemeier 2008]
- PflB; Escherichia coli, Streptococcus pneumoniae [Doberenz 2014, Zhang 2015b, Al-Bayati 2017]
- phosphotransferase system enzyme I; Escherichia coli [Knappe 1974]
- pyruvate formate lyase; Escherichia coli, Neocallimastix frontalis, Archaeoglobus fulgidus, Streptococcus pneumoniae D39, Streptococcus pneumoniae, Staphylococcus aureus [Hasona 2004, Gelius-Dietrich 2004, De Lucas 2003, Lucas 2005, Lehtioe 2006, Yesilkaya 2009, Zhang 2015a, Zhang 2015b, Crain 2014, Al-Bayati 2017, Kim 2019]
- pyruvate formate lyase (mutant strain CL3 with deletions in pflB, adhE, and frdA genes affecting D-lactate production); Escherichia coli str. K-12 substr. MG1655 [Utrilla 2009]
- pyruvate formate-lyase; Escherichia coli, Streptococcus mutans, Streptococcus thermophilus, Acetivibrio thermocellus, Chlamydomonas reinhardtii, Escherichia coli str. K-12 substr. W3110, Thermoanaerobacterium saccharolyticum, Enterococcus faecalis [Plaga 2000, Takahashi-Abbe 2003, Derzelle 2005, Nnyepi 2007, Yang 2007, Zhu 2007, Sparling 2006, Atteia 2006, Hemschemeier 2008, Condic-Jurkic 2008, Wang 2010, Crain 2013, Zhou 2015, Doi 2014, Doberenz 2014, Zelcbuch 2016, Hanzevacki 2019a, Hanzevacki 2019b, Byer 2018]
- pyruvate-formate lyase; Shewanella oneidensis [Meshulam-Simon 2007]
- pyruvate:formate lyase; Piromyces sp. E2 [Boxma 2004]

References:
[Weidner 1996] Weidner, G.; Sawers, G. Molecular characterization of the genes encoding pyruvate formate-lyase and its activating enzyme of Clostridium pasteurianum (1996), J. Bacteriol., 178, 2440-2444.
[Kulzer 1998] Kulzer, R.; Pils, T.; Kappl, R.; Huttermann, J.; Knappe, J. Reconstitution and characterization of the polynuclear iron-sulfur cluster in pyruvate formate-lyase-activating enzyme. Molecular properties of the holoenzyme form (1998), J. Biol. Chem., 273, 4897-4903.
[Conradt 1984] Conradt, H.; Hohmann-Berger, M.; Hohmann, H.P.; Blaschkowski, H.P.; Knappe, J. Pyruvate formate-lyase (inactive form) and pyruvate formate-lyase activating enzyme of Escherichia coli: isolation and structural properties (1984), Arch. Biochem. Biophys., 228, 133-142.
[R๖del 1988] R๖del, W.; Plaga, W.; Frank, W.; Knappe, J. Primary structures of Escherichia coli pyruvate formate-lyase and pyruvate-formate-lyase-activating enzyme deduced from the DNA nucleotide sequences (1988), Eur. J. Biochem., 177, 153-158.
[Knappe 1974] Knappe, J.; Balschkowski, H.P.; Gröbner, P.; Schmitt, T. Pyruvate formate-lyase of Escherichia coli: the acetyl-enzyme intermediate (1974), Eur. J. Biochem., 50, 253-263.
[Knappe 1975] Knappe, J.; Blaschkowski, H.P. Pyruvate formate-lyase from Escherichia coli and its activation system (1975), Methods Enzymol., 41B, 508-518.
[Takahashi 1982] Takahashi, S.; Abbe, K.; Yamada, T. Purification of pyruvate formate-lyase from Streptococcus mutans and its regulatory properties (1982), J. Bacteriol., 149, 1034-1040.
[Ulissi-DeMario 1991] Ulissi-DeMario, L.; Brush, E.J.; Kozarich, J.W. Mechanism-based inactivation of pyruvate formate-lyase reaction in Clostridiae (1991), J. Am. Chem. Soc., 113, 4341-4342.
[Wagner 1992] Wagner, A.F.V.; Frey, M.; Neugebauer, F.A.; Schäfer, W.; Knappe, J. The free radical in pyruvate formate-lyase is located on glycine-734 (1992), Proc. Natl. Acad. Sci. USA, 89, 996-1000.
[Knappe 1993] Knappe, J.; Elbert, S.; Frey, M.; Wagner, A.F.V. Pyruvate formate-lyase mechanism involving the protein-based glycyl radical (1993), Biochem. Soc. Trans., 21, 731-734.
[Kaiser 1994] Kaiser, M.; Sawers, G. Pyruvate formate-lyase is not essential for nitrate respiration by Escherichia coli (1994), FEMS Microbiol. Lett., 117, 163-168.
[Broderick 1997] Broderick, J.B.; Duderstadt, R.E.; Fernandez, D.C.; Wojtuszewski, K.; Henshaw, T.F.; Johnson, M.K. Pyruvate formate-lyase activating enzyme is an iron-sulfur protein (1997), J. Am. Chem. Soc., 119, 7396-7397.
[Becker 1999] Becker, A.; Fritz-Wolf, K.; Kabsch, W.; Knappe, J.; Schultz, S.; Wagner, A.F.V. Structure and mechanism of the glycyl radical enzyme pyruvate formate-lyase (1999), Nat. Struct. Biol., 6, 969-975.
[Asanuma 2000] Asanuma, N.; Hino, T. Effects of pH and energy supply on activity and amount of pyruvate formate-lyase in Streptococcus bovis (2000), Appl. Environ. Microbiol., 66, 3773-3777.
[Wagner 2001] Wagner, A.F.V.; Schultz, S.; Bomke, J.; Pils, T.; Lehmann, W.D.; Knappe, J. YfiD of Escherichia coli and Y06I of bacteriophage T4 as autonomous glycyl radical cofactors reconstituting the catalytic center of oxygen-fragmented pyruvate formate-lyase (2001), Biochem. Biophys. Res. Commun., 285, 456-462.
[Zhang 2001] Zhang, W.; Wong, K.K.; Magliozzo, R.S.; Kozarich, J.W. Inactivation of pyruvate formate-lyase by dioxygen: Defining the mechanistic interplay of glycine 734 and cysteine 419 by rapid freeze-quench EPR (2001), Biochemistry, 40, 4123-4130.
[Asanuma 2002] Asanuma, N.; Hino, T. Molecular characterization and expression of pyruvate formate-lyase-activating enzyme in a ruminal bacterium, Streptococcus bovis (2002), Appl. Environ. Microbiol., 68, 3352-3357.
[Becker 2002] Becker, A.; Kabsch, W. X-ray structure of pyruvate formate-lyase in complex with pyruvate and CoA. How the enzyme uses the Cys-418 thiyl radical for pyruvate cleavage (2002), J. Biol. Chem., 277, 40036-40042.
[Lehtioe 2002] Lehtioe, L.; Leppaenen, V.M.; Kozarich, J.W.; Goldman, A. Structure of Escherichia coli pyruvate formate-lyase with pyruvate (2002), Acta Crystallogr. Sect. D, 58, 2209-2212.
[Melchiorsen 2002] Melchiorsen, C.R.; Jokumsen, K.V.; Villadsen, J.; Israelsen, H.; Arnau, J. The level of pyruvate-formate lyase controls the shift from homolactic to mixed-acid product formation in Lactococcus lactis (2002), Appl. Microbiol. Biotechnol., 58, 338-344.
[Hasona 2004] Hasona, A.; Kim, Y.; Healy, F.G.; Ingram, L.O.; Shanmugam, K.T. Pyruvate formate lyase and acetate kinase are essential for anaerobic growth of Escherichia coli on xylose (2004), J. Bacteriol., 186, 7593-7600.
[Plaga 2000] Plaga, W.; Vielhaber, G.; Wallach, J.; Knappe, J. Modification of Cys-418 of pyruvate format-lyase by methacrylic acid, based on its radical mechanism (2000), FEBS Lett., 466, 45-48.
[Gelius-Dietrich 2004] Gelius-Dietrich, G.; Henze, K. Pyruvate formate lyase (PFL) and PFL activating enzyme in the chytrid fungus Neocallimastix frontalis: a free-radical enzyme system conserved across divergent eukaryotic lineages (2004), J. Eukaryot. Microbiol., 51, 456-463.
[De Lucas 2003] De Lucas, M.; Fernandes, P.A.; Eriksson, L.A.; Ramos, M.J. Pyruvate formate lyase: a new perspective (2003), J. Phys. Chem. B, 107, 5751-5757.
[Boxma 2004] Boxma, B.; Voncken, F.; Jannink, S.; van Alen, T.; Akhmanova, A.; van Weelden, S.W.; van Hellemond, J.J.; Ricard, G.; Huynen, M.; Tielens, A.G.; Hackstein, J.H. The anaerobic chytridiomycete fungus Piromyces sp. E2 produces ethanol via pyruvate:formate lyase and an alcohol dehydrogenase E (2004), Mol. Microbiol., 51, 1389-1399.
[Takahashi-Abbe 2003] Takahashi-Abbe, S.; Abe, K.; Takahashi, N. Biochemical and functional properties of a pyruvate formate-lyase (PFL)-activating system in Streptococcus mutans (2003), Oral Microbiol. Immunol., 18, 293-297.
[Derzelle 2005] Derzelle, S.; Bolotin, A.; Mistou, M.Y.; Rul, F. Proteome analysis of Streptococcus thermophilus grown in milk reveals pyruvate formate-lyase as the major upregulated protein (2005), Appl. Environ. Microbiol., 71, 8597-8605.
[Meshulam-Simon 2007] Meshulam-Simon, G.; Behrens, S.; Choo, A.D.; Spormann, A.M. Hydrogen metabolism in Shewanella oneidensis MR-1 (2007), Appl. Environ. Microbiol., 73, 1153-1165.
[Nnyepi 2007] Nnyepi, M.R.; Peng, Y.; Broderick, J.B. Inactivation of E. coli pyruvate formate-lyase: role of AdhE and small molecules (2007), Arch. Biochem. Biophys., 459, 1-9.
[Yang 2007] Yang, D.F.; Wei, Y.T.; Huang, R.B. Computer-aided design of the stability of pyruvate formate-lyase from Escherichia coli by site-directed mutagenesis (2007), Biosci. Biotechnol. Biochem., 71, 746-753.
[Zhu 2007] Zhu, J.; Shalel-Levanon, S.; Bennett, G.; San, K.Y. The YfiD protein contributes to the pyruvate formate-lyase flux in an Escherichia coli arcA mutant strain (2007), Biotechnol. Bioeng., 97, 138-143.
[Sparling 2006] Sparling, R.; Islam, R.; Cicek, N.; Carere, C.; Chow, H.; Levin, D.B. Formate synthesis by Clostridium thermocellum during anaerobic fermentation (2006), Can. J. Microbiol., 52, 681-688.
[Lucas 2005] Lucas, M.d.e.F.; Ramos, M.J. Theoretical study of the suicide inhibition mechanism of the enzyme pyruvate formate lyase by methacrylate (2005), J. Am. Chem. Soc., 127, 6902-6909.
[Atteia 2006] Atteia, A.; van Lis, R.; Gelius-Dietrich, G.; Adrait, A.; Garin, J.; Joyard, J.; Rolland, N.; Martin, W. Pyruvate formate-lyase and a novel route of eukaryotic ATP synthesis in Chlamydomonas mitochondria (2006), J. Biol. Chem., 281, 9909-9918.
[Lehtioe 2006] Lehtioe, L.; Grossmann, J.G.; Kokona, B.; Fairman, R.; Goldman, A. Crystal structure of a glycyl radical enzyme from Archaeoglobus fulgidus (2006), J. Mol. Biol., 357, 221-235.
[Hemschemeier 2008] Hemschemeier, A.; Jacobs, J.; Happe, T. Biochemical and physiological characterization of the pyruvate formate-lyase Pfl1 of Chlamydomonas reinhardtii, a typically bacterial enzyme in a eukaryotic alga (2008), Eukaryot. Cell, 7, 518-526.
[Condic-Jurkic 2008] Condic-Jurkic, K.; Perchyonok, V.T.; Zipse, H.; Smith, D.M. On the modeling of arginine-bound carboxylates: A case study with Pyruvate Formate-Lyase (2008), J. Comput. Chem., 29, 2425-2433.
[Wang 2010] Wang, Q.; Ou, M.S.; Kim, Y.; Ingram, L.O.; Shanmugam, K.T. Metabolic Flux Control at the Pyruvate Node in an Anaerobic Escherichia coli with Active Pyruvate Dehydrogenase (2010), Appl. Environ. Microbiol., 76, 2107-2114.
[Yesilkaya 2009] Yesilkaya, H.; Spissu, F.; Carvalho, S.M.; Terra, V.S.; Homer, K.A.; Benisty, R.; Porat, N.; Neves, A.R.; Andrew, P.W. Pyruvate formate lyase is required for pneumococcal fermentative metabolism and virulence (2009), Infect. Immun., 77, 5418-5427.
[Utrilla 2009] Utrilla, J.; Gosset, G.; Martinez, A. ATP limitation in a pyruvate formate lyase mutant of Escherichia coli MG1655 increases glycolytic flux to D-lactate (2009), J. Ind. Microbiol. Biotechnol., 36, 1057-1062.
[Crain 2013] Crain, A.V.; Broderick, J.B. Pyruvate formate-lyase and its activation by pyruvate formate-lyase activating enzyme (2013), J. Biol. Chem., 289, 5723-5729.
[Zhou 2015] Zhou, J.; Olson, D.; Lanahan, A.; Tian, L.; Murphy, S.; Lo, J.; Lynd, L. Physiological roles of pyruvate ferredoxin oxidoreductase and pyruvate formate-lyase in Thermoanaerobacterium saccharolyticum JW/SL-YS485 (2015), Biotechnol. Biofuels, 8, 138.
[Zhang 2015a] Zhang, Y.; Dai, Z.; Krivoruchko, A.; Chen, Y.; Siewers, V.; Nielsen, J. Functional pyruvate formate lyase pathway expressed with two different electron donors in Saccharomyces cerevisiae at aerobic growth (2015), FEMS Yeast Res., 15, fov024.
[Khelifi 2014] Khelifi, N.; Amin Ali, O.; Roche, P.; Grossi, V.; Brochier-Armanet, C.; Valette, O.; Ollivier, B.; Dolla, A.; Hirschler-Rea, A. Anaerobic oxidation of long-chain n-alkanes by the hyperthermophilic sulfate-reducing archaeon, Archaeoglobus fulgidus (2014), ISME J., 8, 2153-2166.
[Doi 2014] Doi, Y.; Ikegami, Y. Pyruvate formate-lyase is essential for fumarate-independent anaerobic glycerol utilization in the Enterococcus faecalis strain W11 (2014), J. Bacteriol., 196, 2472-2480.
[Doberenz 2014] Doberenz, C.; Zorn, M.; Falke, D.; Nannemann, D.; Hunger, D.; Beyer, L.; Ihling, C.H.; Meiler, J.; Sinz, A.; Sawers, R.G. Pyruvate formate-lyase interacts directly with the formate channel FocA to regulate formate translocation (2014), J. Mol. Biol., 426, 2827-2839.
[Zhang 2015b] Zhang, Y.; Dai, Z.; Krivoruchko, A.; Chen, Y.; Siewers, V.; Nielsen, J. Functional pyruvate formate lyase pathway expressed with two different electron donors in Saccharomyces cerevisiae at aerobic growth (2015), FEMS Yeast Res., 15, fov024 .
[Crain 2014] Crain, A.; Broderick, J. Pyruvate formate-lyase and its activation by pyruvate formate-lyase activating enzyme (2014), J. Biol. Chem., 289, 5723-5729 .
[Al-Bayati 2017] Al-Bayati, F.A.; Kahya, H.F.; Damianou, A.; Shafeeq, S.; Kuipers, O.P.; Andrew, P.W.; Yesilkaya, H. Pneumococcal galactose catabolism is controlled by multiple regulators acting on pyruvate formate lyase (2017), Sci. Rep., 7, 43587 .
[Zelcbuch 2016] Zelcbuch, L.; Lindner, S.N.; Zegman, Y.; Vainberg Slutskin, I.; Antonovsky, N.; Gleizer, S.; Milo, R.; Bar-Even, A. Pyruvate formate-lyase enables efficient growth of Escherichia coli on acetate and formate (2016), Biochemistry, 55, 2423-2426 .
[Hanzevacki 2019a] Hanzevacki, M.; Condic-Jurkic, K.; Banhatti, R.D.; Smith, A.S.; Smith, D.M. The influence of chemical change on protein dynamics a case study with pyruvate formate-lyase (2019), Chemistry, 25, 8741-8753 .
[Hanzevacki 2019b] Hanzevacki, M.; Banhatti, R.D.; Condic-Jurkic, K.; Smith, A.S.; Smith, D.M. Exploring reactive conformations of coenzyme A during binding and unbinding to pyruvate formate-lyase (2019), J. Phys. Chem. A, 123, 9345-9356 .
[Kim 2019] Kim, S.; Lee, J.; Lee, S.; Ha, J.; Lee, J.; Choi, Y.; Oh, H.; Yoon, Y.; Choi, K. Invasion of intestinal cells by Staphylococcus aureus is mediated by pyruvate formate lyase (Pfl) protein (2019), J. Pure Appl. Microbiol., 13, 647-652 .
[Byer 2018] Byer, A.S.; McDaniel, E.C.; Impano, S.; Broderick, W.E.; Broderick, J.B. Mechanistic studies of radical SAM enzymes pyruvate formate-lyase activating enzyme and lysine 2,3-aminomutase case studies (2018), Methods Enzymol., 606, 269-318 .